MNXR150680: baccharis oxide synthase

Reaction: baccharis oxide = (S)-2,3-epoxysqualene
Mass and charge balanced.
Compounds:
- baccharis oxide (MNXM726540; metacycM:CPD-13881), C30H50O, charge 0, SMILES CC(C)=CCC[C@@]1(C)CC[C@]2(C)C3CC[C@H]4C(C)(C)[C@@H]5CC[C@]4(O5)[C@]3(C)CC[C@@]2(C)C1
- (S)-2,3-epoxysqualene (MNXM727928; chebi:15441), C30H50O, charge 0, SMILES CC(C)=CCC/C(C)=C/CC/C(C)=C/CC/C=C(\C)CC/C=C(\C)CC[C@@H]1OC1(C)C
EC numbers: 5.4.99.51 (baccharis oxide synthase)

The same reaction in each source database:
- MetaCyc RXN-12844: (3S)-2,3-epoxy-2,3-dihydrosqualene => baccharis oxide
